Organism: Leptospira interrogans serogroup Icterohaemorrhagiae serovar Lai (strain 56601)

Sub-pathway: (S)-tetrahydrodipicolinate from L-aspartate
Step 2 of 4: Aspartate-semialdehyde dehydrogenase, gene asd (LB_355), UniProt P41394, EC 1.2.1.11
  L-aspartate 4-semialdehyde + phosphate + NADP(+) = 4-phospho-L-aspartate + NADPH + H(+) [RHEA:24284]
  Function: Catalyzes the NADPH-dependent formation of L-aspartate-semialdehyde (L-ASA) by the reductive dephosphorylation of L-aspartyl-4-phosphate.
  Evidence for the pathway: by sequence model
Step 3 of 4: 4-hydroxy-tetrahydrodipicolinate synthase, gene dapA (LA_3306), UniProt Q8F132, EC 4.3.3.7
  L-aspartate 4-semialdehyde + pyruvate = (2S,4S)-4-hydroxy-2,3,4,5-tetrahydrodipicolinate + H2O + H(+) [RHEA:34171]
  Location: Cytoplasm
  Evidence for the pathway: by sequence model
Step 4 of 4: 4-hydroxy-tetrahydrodipicolinate reductase, gene dapB (LA_3305), UniProt Q8F133, EC 1.17.1.8
  (S)-2,3,4,5-tetrahydrodipicolinate + NAD(+) + H2O = (2S,4S)-4-hydroxy-2,3,4,5-tetrahydrodipicolinate + NADH + H(+) [RHEA:35323]
  (S)-2,3,4,5-tetrahydrodipicolinate + NADP(+) + H2O = (2S,4S)-4-hydroxy-2,3,4,5-tetrahydrodipicolinate + NADPH + H(+) [RHEA:35331]
  Location: Cytoplasm
  Evidence for the pathway: by sequence model

Sub-pathway: LL-2,6-diaminopimelate from (S)-tetrahydrodipicolinate (aminotransferase route)
Step 1 of 1: LL-diaminopimelate aminotransferase, gene dapL (LA_0776), UniProt Q8F814, EC 2.6.1.83
  (2S,6S)-2,6-diaminopimelate + 2-oxoglutarate = (S)-2,3,4,5-tetrahydrodipicolinate + L-glutamate + H2O + H(+) [RHEA:23988]
  Cofactors: pyridoxal 5'-phosphate
  Evidence for the pathway: by sequence model

Sub-pathway: DL-2,6-diaminopimelate from LL-2,6-diaminopimelate
Step 1 of 1: Diaminopimelate epimerase, gene dapF (LA_0083), UniProt Q8F9V5, EC 5.1.1.7
  (2S,6S)-2,6-diaminopimelate = meso-2,6-diaminopimelate [RHEA:15393]
  Location: Cytoplasm
  Function: Catalyzes the stereoinversion of LL-2,6-diaminopimelate (L,L-DAP) to meso-diaminopimelate (meso-DAP), a precursor of L-lysine and an essential component of the bacterial peptidoglycan.
  Evidence for the pathway: by sequence model

Pathway: L-lysine biosynthesis via DAP pathway (amino-acid biosynthesis) in Leptospira interrogans serogroup Icterohaemorrhagiae serovar Lai (strain 56601).
